MNXR130693: tyrosinase

Reaction: phenol + O2 = catechol + H2O
Not balanced or not checked.
Compounds:
- phenol (MNXM320; chebi:15882), C6H6O, charge 0, SMILES OC1=CC=CC=C1
- O2 (MNXM735438; chebi:15379), O2, charge 0, SMILES O=O
- catechol (MNXM731896; chebi:18135), C6H6O2, charge 0, SMILES OC1=CC=CC=C1O
- H2O (WATER; mnx:WATER), H2O, charge 0, SMILES [H]O[H]
EC numbers: 1.14.18.1 (tyrosinase)

The same reaction in each source database:
- SABIO-RK 11665: O2 + Phenol = H2O + Catechol
